Fosfomycin (cpd03872) in ModelSEED biochemistry

formula C3H6O4P, charge -1, mass 136.0; SMILES C[C@@H]1O[C@@H]1P(=O)([O-])O; InChIKey YMDXZJFXQJVXBF-STHAYSLISA-M

Synonyms: (1R,2S)-epoxypropylphosphonate; (1R,2S)-epoxypropylphosphonic acid; (1R,2S)-Epoxypropylphosphonate; cis-(1R,2S)-epoxypropylphosphonic acid; L-cis-1,2-epoxypropylphosphonic acid; Phosphonomycin; fosfomycin(1-); hydrogen [(2R,3S)-3-methyloxiran-2-yl]phosphonate

KEGG C06454; MetaCyc CPD0-1113; ChEBI 62247

Formed in:
- O2 + 2-Hydroxypropylphosphonate => H2O2 + Fosfomycin (rxn03518, EC 1.1.3.-)
- NADH + O2 + H+ + 2-Hydroxypropylphosphonate => 2 H2O + NAD + Fosfomycin (rxn15827, EC 1.14.19.7)
- H2O [inside] + ATP [inside] + Fosfomycin [inside] => ADP [inside] + Phosphate [inside] + H+ [inside] + Fosfomycin [outside] (rxn18870, EC 3.6.3.44)
- H2O2 + 2-Hydroxypropylphosphonate => 2 H2O + Fosfomycin (rxn39924, EC 1.11.1.23)
- H+ [outside] + Fosfomycin [inside] <=> H+ [inside] + Fosfomycin [outside] (rxn42613)
Consumed in:
- Fosfomycin + BSH <=> bacillithiol-fosfomycin (rxn44234)